Reaction: Sialyl-alpha-(2,3)-lactose (MNXM162867) + Fetuin (MNXM163809) = Sialylated fetuin (MNXM169109) + beta-lactose (MNXM734837)
Not balanced or not checked.

The same reaction in each source database:
- SABIO-RK: Lactose + Sialylated fetuin = Sialyl-alpha-(2,3)-lactose + Fetuin

Names: exo-alpha-sialidase
EC numbers: 3.2.1.18 (exo-alpha-sialidase)
Source identifiers: SABIO-RK 13242
MetaNetX MNXR131874
